Organism: Streptococcus thermophilus (strain CNRZ 1066)

Sub-pathway: glycine from L-serine
Step 1 of 1: Serine hydroxymethyltransferase, gene glyA (str0755), UniProt Q5M0B4, EC 2.1.2.1
  (6R)-5,10-methylene-5,6,7,8-tetrahydrofolate + glycine + H2O = (6S)-5,6,7,8-tetrahydrofolate + L-serine [RHEA:15481]
  Cofactors: pyridoxal 5'-phosphate
  Location: Cytoplasm
  Function: Catalyzes the reversible interconversion of serine and glycine with tetrahydrofolate (THF) serving as the one-carbon carrier. This reaction serves as the major source of one-carbon groups required for the biosynthesis of purines, thymidylate, methionine, and other important biomolecules. Also exhibits THF-independent aldolase activity toward beta-hydroxyamino acids, producing glycine and aldehydes, via a retro-aldol mechanism.
  Evidence for the pathway: by sequence model

Pathway: glycine biosynthesis (amino-acid biosynthesis) in Streptococcus thermophilus (strain CNRZ 1066).
